CellML model: Models of respiratory rhythm generation in the Pre-Botzinger complex. II. Populations of coupled pacemaker neurons

Publication: PMID 10400967

This CellML model represents a neuronal network with 5 cells. The model runs in OpenCell (but not in COR as it is a CellML 1.1 model). The units have been checked and they are consistent. It's unlikely that the CellML model perfectly replicates the results of the published model as in the paper, the values of g_syn_e were randomly selected from a normal distribution. Because random sampling can't yet be described in CellML the values of g_syn_e have all been set to 0.1nS in the current model.
ABSTRACT: We have proposed models for the ionic basis of oscillatory bursting of respiratory pacemaker neurons in the Pre-Botzinger complex. In this paper, we investigate the frequency control and synchronization of these model neurons when coupled by excitatory amino-acid-mediated synapses and controlled by convergent synaptic inputs modeled as tonic excitation. Simulations of pairs of identical cells reveal that increasing tonic excitation increases the frequency of synchronous bursting, while increasing the strength of excitatory coupling between the neurons decreases the frequency of synchronous bursting. Low levels of coupling extend the range of values of tonic excitation where synchronous bursting is found. Simulations of a heterogeneous population of 50-500 bursting neurons reveal coupling effects similar to those found experimentally in vitro: coupling increases the mean burst duration and decreases the mean burst frequency. Burst synchronization occurred over a wide range of intrinsic frequencies (0.1-1 Hz) and even in populations where as few as 10% of the cells were intrinsically bursting. Weak coupling, extreme parameter heterogeneity, and low levels of depolarizing input could contribute to the desynchronization of the population and give rise to quasiperiodic states. The introduction of sparse coupling did not affect the burst synchrony, although it did make the interburst intervals more irregular from cycle to cycle. At a population level, both parameter heterogeneity and excitatory coupling synergistically combine to increase the dynamic input range: robust synchronous bursting persisted across a much greater range of parameter space (in terms of mean depolarizing input) than that of a single model cell. This extended dynamic range for the bursting cell population indicates that cellular heterogeneity is functionally advantageous. Our modeled system accounts for the range of intrinsic frequencies and spiking patterns of inspiratory (I) bursting cells found in the Pre-Botzinger complex in neonatal rat brain stem slices in vitro. There is a temporal dispersion in the spiking onset times of neurons in the population, predicted to be due to heterogeneity in intrinsic neuronal properties, with neurons starting to spike before (pre-I), with (I), or after (late-I) the onset of the population burst. Experimental tests for a number of the model's predictions are proposed.
The original paper reference is cited below:
Models of respiratory rhythm generation in the Pre-Botzinger complex. II. Populations Of coupled pacemaker neurons, Butera RJ Jr, Rinzel J, Smith JC, 1999, Journal of Neurophysiology, 82, 398-415. PubMed ID: 10400967

Component synaptic_coupling
  values: g_syn_e_1_2 = 0.1 nanoS, g_syn_e_1_3 = 0.1 nanoS, g_syn_e_1_4 = 0.1 nanoS, g_syn_e_1_5 = 0.1 nanoS, g_syn_e_2_1 = 0.1 nanoS, g_syn_e_2_3 = 0.1 nanoS, g_syn_e_2_4 = 0.1 nanoS, g_syn_e_2_5 = 0.1 nanoS, g_syn_e_3_1 = 0.1 nanoS, g_syn_e_3_2 = 0.1 nanoS, g_syn_e_3_4 = 0.1 nanoS, g_syn_e_3_5 = 0.1 nanoS, g_syn_e_4_1 = 0.1 nanoS, g_syn_e_4_2 = 0.1 nanoS, g_syn_e_4_3 = 0.1 nanoS, g_syn_e_4_5 = 0.1 nanoS, g_syn_e_5_1 = 0.1 nanoS, g_syn_e_5_2 = 0.1 nanoS, g_syn_e_5_3 = 0.1 nanoS, g_syn_e_5_4 = 0.1 nanoS
  sum_g_syn_e_s_1 = g_syn_e_1_2 * s1 + g_syn_e_1_3 * s1 + g_syn_e_1_4 * s1 + g_syn_e_1_5 * s1
  sum_g_syn_e_s_2 = g_syn_e_2_1 * s2 + g_syn_e_2_3 * s2 + g_syn_e_2_4 * s2 + g_syn_e_2_5 * s2
  sum_g_syn_e_s_3 = g_syn_e_3_1 * s3 + g_syn_e_3_2 * s3 + g_syn_e_3_4 * s3 + g_syn_e_3_5 * s3
  sum_g_syn_e_s_4 = g_syn_e_4_1 * s4 + g_syn_e_4_2 * s4 + g_syn_e_4_3 * s4 + g_syn_e_4_5 * s4
  sum_g_syn_e_s_5 = g_syn_e_5_1 * s5 + g_syn_e_5_2 * s5 + g_syn_e_5_3 * s5 + g_syn_e_5_4 * s5